Pathway: lanosterol biosynthesis
Organism: Nicotiana benthamiana

Class: Terpene metabolism

Sub-pathway: lanosterol from farnesyl diphosphate
Step 1 of 3: Squalene synthase, UniProt P53800, EC 2.5.1.21
  2 (2E,6E)-farnesyl diphosphate + NADPH + H(+) = squalene + 2 diphosphate + NADP(+) [RHEA:32295]
  2 (2E,6E)-farnesyl diphosphate + NADH + H(+) = squalene + 2 diphosphate + NAD(+) [RHEA:32299]
  Cofactors: Mg(2+)
  Location: Endoplasmic reticulum membrane; Multi-pass membrane protein
